Interactions between viruses, RNA interference (RNAi), and the interferon pathway in mammals
Antiviral RNAi in Insects and Mammals: Parallels and Differences. Susan Schuster, et al. Viruses. 2019 May;11(5):448. PMC6563508, F6

Interactions between viruses, RNA interference (RNAi), and the interferon pathway in mammals. Virus infection induces the expression of type I interferons, leading to the expression of Interferon stimulated genes (ISGs) that collectively restrict virus infection. The interferon pathway inhibits RNAi via multiple mechanisms, whereas miRNAs inhibit expression of ISGs. Virus infection induces an antiviral RNAi response under specific conditions, in stem cells or in absence of viral suppressors of RNAi.

Possible Homo sapiens genes, matched automatically to the figure's text: IFNA4, IFNA5, IFNK, IFNA2, IFNA10, IFNW1, IFNA7, IFNA8, IFNA17, IFNA6, IFNA14, IFNA16, IFNA13, IFNA1, IFNB1, IFNA21
